MarA, SoxS and Rob of Escherichia coli – Global regulators of multidrug resistance, virulence and stress response
MarA, SoxS and Rob of Escherichia coli – Global regulators of multidrug resistance, virulence and stress response. Valérie Duval, et al. Int J Biotechnol Wellness Ind. ;2(3):101-124. PMC4031692, F3

Enzymes shown are regulated by one or more of MarA, SoxS and Rob (see ). acnA – aconitase A, sucD - succinyl CoA synthase, sdhB – succinyl dehydrogenase B, fumC – fumarase C, gltA – citrate synthase, pgi – glucose-6-phosphate isomerase, zwf – glucose-6-phosphate dehydrognease, deoB – phosphopentomutase. G – glucose, F – fructose, P – phosphate, R – ribulose, GAD – glyceraldehyde.
